SPRY3
Organism: Homo sapiens
Identifier: O43610
Protein name: Protein sprouty homolog 3

Regulation collected from pathway and interaction resources:
1. hsa-miR-18a* targets the mRNA of SPRY3 [miRTarBase; PMID 32927364]

Intercellular roles and location: intracellular, transmembrane, transmembrane predicted
NetPath pathways: Epidermal growth factor receptor (EGFR)